Relations of Homo sapiens SNORD115-39 in Comparative Toxicogenomics Database, through Pathway Commons

SNORD115-39 is affected by aflatoxin B1 [PMID 27153756]; valproic acid [PMID 29154799].